SynGO synapse annotation of Wasf1
GO-CAM causal activity model. Organism: Rattus norvegicus.
Rationale: WAVE1 controls depolarization-induced trafficking of the mitochondria to dendritic spines in hippocampal neurons cotransfected with EGFP and Mito-DsRed plus control plasmid vectors (-), WAVE1 RNAi (RNAi), or WAVE1 RNAi plus RNAi-resistant WAVE1 (Rr-WAVE1).. Experimental description: Sprague-Dawley rats

Annotated activities:
1. activity of Wasf1 [PMID 18287015]
   part of: dendritic transport of mitochondrion (occurs in hippocampal formation) [PMID 18287015]

Gene products: Wasf1